Enzyme: Cdkl5
Species: Mus musculus
Database: iPTMnet
Note: the organism is that of the substrates

Substrates (phosphorylation sites) (1):
- Amph (amphiphysin): S293 (SIGNOR); PMID 23651931
